Genetic Alterations in Benign Adrenal Tumors
Genetic Alterations in Benign Adrenal Tumors. Georgia Pitsava, et al. Biomedicines. 2022 May;10(5):1041. PMC9138431, F2

Schematic representation of cyclic adenosine monophosphate (cAMP) signaling pathway in primary adrenal neoplasms. C catalytic subunit of PKA, GDP guanosine diphosphate, GNAS gene coding for the stimulatory subunit α of the G-protein (Gsα), GPCR G-protein coupled receptor, GTP guanosine triphosphate, PDE phosphodiesterase, PDE11A/8B phosphodiesterase 11A and 8B respectively, PKA protein kinase, R regulatory subunit of PKA, α, β, γ subunits, PRKACA protein kinase cAMP-dependent catalytic, alpha PRKAR1A protein kinase cAMP-dependent regulatory type Iα gene.

Text mining of the figure suggests these Homo sapiens genes: FZD4, NMUR1, LPAR3, LGR6, MRGPRX3, MRGPRX4, GPR151, OXER1, GPRC6A, MRGPRX1, VN1R17P, GPR166P, GRM1, GRM2, GRM3, GRM4, GRM5, GRM6, GRM7, GRM8, CASR, GABBR1, GABBR2, GPR156, GPR158, GPR179, GPRC5A, GPRC5B, GPRC5C, GPRC5D, GNAO1, GNAI1, GNAI2, GNAI3, GNAT1, GNAT2, GNAT3, GNAZ, GNAS, GNAL, GNAQ, GNA11, GNA14, GNA15, GNA12, GNA13, PRKAR1A, PRKAR1B, PRKAR2A, PRKAR2B, PRKACA, PRKACB, PRKACG, ATP8A2, PRKCA, MTG1, PDE11A, ALDH7A1, PDE2A, PDE9A, PDE10A, PDE1A, PDE1B, PDE1C, PDE3A, PDE3B, PDE4A, PDE4B, PDE4C, PDE4D, PDE6A, PDE6B, PDE6C, PDE7A, PDE7B, PDE8A, PDE8B, APRT, MFAP1
